Schizokinen
KEGG compound C23098

Properties:
Formula: C16H28N4O9
Exact mass: 420.1856
Mol weight: 420.41

Pathways:
Biosynthesis of various siderophores (map00975)
Metabolic pathways (map01100)
Biosynthesis of secondary metabolites (map01110)

Modules:
Schizokinen biosynthesis, glutamate => schizokinen (M01054)

Classification:
Secondary metabolites in pathway maps [br08011.html] > Biosynthetic pathways and modules of secondary metabolites

Cross-references:
CAS: 35418-52-1
PubChem: 520621140
